Regulated operon: trxA
Organism: Bacillus subtilis 168
Source: DBTBS 4.1

Genes
Genes Synonyms Direction Genome position Function COG ID
trxA trx - 2913024..2913338 COG3118O

Operon evidence: Northern blot (0.6 kb transcript for the SigB promoter, 0.38 kb transcript for the SigA promoter)
Reference: Scharf C, et al. (1998), Chen NY, et al. (1989)

Promoters

Binding factor Regulation Location Absolute position Binding seq.(cis-element) Experimental evidence
CtsR Negative ND ND ND Kruger E, et al. (1998): DB
SigA Promoter -37:+20 2913349..2913405 AAAATAGCGTGAACGAATGGGAGATGCTATACTAAAAATCATCATTTCACATTGGAG Scharf C, et al. (1998): PE, 2D-gel
SigB Promoter -40:+2 2913580..2913621 TCAGGTTTTAAAACAGCTCCGGCAGGGCATGGTAAAGTACAT Scharf C, et al. (1998): PE, 2D-gel
Petersohn A, et al. (1999): HB

Terminator

Terminator sequence Absolute position Position from stop codon Free energy [kcal/mol] Downstream of
CCAGAGCGATTCCGATTGAGGGATCGCTTTTTTTATTCGCCA
     >>>>>>>>      <<<<<<<<
2912979..2913000
24..45
-14.0
trxA
